Hydrogen sulfide biosynthesis in Escherichia coli O1:K1 / APEC

Class: Sulfur metabolism

Sub-pathway: sulfite from sulfate
Step 1 of 3: Sulfate adenylyltransferase subunit 2, gene cysD (Ecok1_26920), UniProt A1AEU6, EC 2.7.7.4
  sulfate + ATP + H(+) = adenosine 5'-phosphosulfate + diphosphate [RHEA:18133]
  Function: With CysN forms the ATP sulfurylase (ATPS) that catalyzes the adenylation of sulfate producing adenosine 5'-phosphosulfate (APS) and diphosphate, the first enzymatic step in sulfur assimilation pathway. APS synthesis involves the formation of a high-energy phosphoric-sulfuric acid anhydride bond driven by GTP hydrolysis by CysN coupled to ATP hydrolysis by CysD.
  Evidence for the pathway: by sequence model
Step 1 of 3: Sulfate adenylyltransferase subunit 1, gene cysN (Ecok1_26910), UniProt A1AEU5, EC 2.7.7.4
  sulfate + ATP + H(+) = adenosine 5'-phosphosulfate + diphosphate [RHEA:18133]
  Evidence for the pathway: by sequence model
Step 2 of 3: Adenylyl-sulfate kinase, gene cysC (Ecok1_26900), UniProt A1AEU4, EC 2.7.1.25
  adenosine 5'-phosphosulfate + ATP = 3'-phosphoadenylyl sulfate + ADP + H(+) [RHEA:24152]
  Function: Catalyzes the synthesis of activated sulfate.
  Evidence for the pathway: by sequence model
Step 3 of 3: Phosphoadenosine 5'-phosphosulfate reductase, gene cysH (Ecok1_26940), UniProt A1AEU8, EC 1.8.4.8
  [thioredoxin]-disulfide + sulfite + adenosine 3',5'-bisphosphate + 2 H(+) = [thioredoxin]-dithiol + 3'-phosphoadenylyl sulfate [RHEA:11724]
  Location: Cytoplasm
  Function: Catalyzes the formation of sulfite from phosphoadenosine 5'-phosphosulfate (PAPS) using thioredoxin as an electron donor.
  Evidence for the pathway: by sequence model

Sub-pathway: hydrogen sulfide from sulfite (NADPH route)
Step 1 of 1: Sulfite reductase [NADPH] hemoprotein beta-component, gene cysI (Ecok1_26950), UniProt A1AEU9, EC 1.8.1.2
  hydrogen sulfide + 3 NADP(+) + 3 H2O = sulfite + 3 NADPH + 4 H(+) [RHEA:13801]
  Cofactors: siroheme, [4Fe-4S] cluster
  Function: Component of the sulfite reductase complex that catalyzes the 6-electron reduction of sulfite to sulfide. This is one of several activities required for the biosynthesis of L-cysteine from sulfate.
  Evidence for the pathway: by sequence model
Step 1 of 1: Sulfite reductase [NADPH] flavoprotein alpha-component, gene cysJ (Ecok1_26960), UniProt A1AEV0, EC 1.8.1.2
  hydrogen sulfide + 3 NADP(+) + 3 H2O = sulfite + 3 NADPH + 4 H(+) [RHEA:13801]
  Cofactors: FAD, FMN
  Evidence for the pathway: by sequence model
